HIGD1A (Homo sapiens): relations recorded in Comparative Toxicogenomics Database
Gene-to-gene relations here were derived automatically, often by joining two papers through a shared chemical. They need not mean that one gene acts on the other.

HIGD1A has its expression controlled by PPARA [PMID 19710929].
HIGD1A is affected by Arsenic [PMID 25304211]; Arsenic Trioxide [PMID 20458559]; Copper [PMID 20971185]; Lactic Acid [PMID 30851411]; Resveratrol [PMID 23557933]; aflatoxin B1 [PMID 22100608, 30157460]; benzo[a]pyrene [PMID 27901495, 32234424]; bis(2-ethylhexyl) phthalate [PMID 31163220]; bisphenol A [PMID 26063408, 29275510, 32145629]; butanal [PMID 26079696]; caffeine [PMID 35688186]; chloropicrin [PMID 26352163]; copper(II) sulfate [PMID 19549813]; crocidolite asbestos [PMID 29523930]; cyclosporin A [PMID 19770486, 20106945, 25562108]; dexamethasone [PMID 25047013]; dicrotophos [PMID 28302478]; doxorubicin [PMID 29803840]; ivermectin [PMID 32959892]; methylmercury chloride [PMID 28001369]; mifepristone [PMID 17584828]; ozone [PMID 35430440]; pirinixic acid [PMID 19710929]; triclosan [PMID 30510588]; valproic acid [PMID 15901671, 23179753, 25064622, 25979313, 27188386, 29154799].
HIGD1A is affected by vorinostat [PMID 27188386].